MNXR166432: acyl-CoA (9+3)-desaturase

Reaction: 2 Fe(II)-[cytochrome b5] + (9Z)-octadecenoyl-CoA + O2 = 2 Fe(III)-[cytochrome b5] + (9Z,12Z)-octadecadienoyl-CoA + 2 H2O
Not balanced or not checked.
Compounds:
- Fe(II)-[cytochrome b5] (MNXM1090125; rheaG:10438)
- (9Z)-octadecenoyl-CoA (MNXM1364155; chebi:57387), C39H64N7O17P3S, charge -4, SMILES CCCCCCCC/C=C\CCCCCCCC(=O)SCCNC(=O)CCNC(=O)[C@H](O)C(C)(C)COP(=O)([O-])OP(=O)([O-])OC[C@H]1O[C@@H](N2C=NC3=C2N=CN=C3N)[C@H](O)[C@@H]1OP(=O)([O-])[O-]
- O2 (MNXM735438; chebi:15379), O2, charge 0, SMILES O=O
- Fe(III)-[cytochrome b5] (MNXM1090126; rheaG:10439)
- (9Z,12Z)-octadecadienoyl-CoA (MNXM735506; chebi:57383), C39H62N7O17P3S, charge -4, SMILES CCCCC/C=C\C/C=C\CCCCCCCC(=O)SCCNC(=O)CCNC(=O)[C@H](O)C(C)(C)COP(=O)([O-])OP(=O)([O-])OC[C@H]1O[C@@H](N2C=NC3=C2N=CN=C3N)[C@H](O)[C@@H]1OP(=O)([O-])[O-]
- H2O (WATER; mnx:WATER), H2O, charge 0, SMILES [H]O[H]
EC numbers: 1.14.19.6 (acyl-CoA (9+3)-desaturase)

The same reaction in each source database:
- Rhea 25856: (9Z)-octadecenoyl-CoA + 2 Fe(II)-[cytochrome b5] + O2 + 2 H(+) = (9Z,12Z)-octadecadienoyl-CoA + 2 Fe(III)-[cytochrome b5] + 2 H2O
